Reaction: Desmyoinositol mycothione + alpha-NADPH = 2 Desmyoinositol mycothiol + alpha-NADP(3-)
Not balanced or not checked.
Compounds:
- Desmyoinositol mycothione (MNXM1099937; sabiorkM:30502)
- alpha-NADPH (MNXM728807; sabiorkM:20814), C21H30N7NaO17P3, charge 0, SMILES N=C(O)C1=CN(C2OC(COP(=O)(O)OP(=O)(O)OCC3OC(N4C=NC5=C(N)N=CN=C54)C(O)C3OP(=O)(O)O)C(O)C2O)C=CC1.[Na]
- Desmyoinositol mycothiol (MNXM1099938; sabiorkM:30503)
- alpha-NADP(3-) (MNXM164519; chebi:77018), C21H25N7O17P3, charge -3, SMILES NC(=O)C1=CC=C[N+]([C@H]2O[C@H](COP(=O)([O-])OP(=O)([O-])OC[C@H]3O[C@@H](N4C=NC5=C4N=CN=C5N)[C@H](OP(=O)([O-])[O-])[C@@H]3O)[C@@H](O)[C@H]2O)=C1

The same reaction in each source database:
- SABIO-RK: H+ + alpha-NADPH + Desmyoinositol mycothione = alpha-NADP+ + 2 Desmyoinositol mycothiol

Names: mycothione reductase
EC numbers: 1.8.1.15 (mycothione reductase)
Source identifiers: SABIO-RK 14644
MetaNetX MNXR172480
